Possible Homo sapiens genes, matched automatically to the figure's text: PI3, NF1, DDR1, MLH1, PMS1, PMS2, NEIL2, ESR1, ATM, CDK4

Caption: (A,B). Normal breast cancer cells can give rise to primary ER+ breast tumors that include clonal subpopulations that harbor genomic alterations. Some of these clones may harbor loss of components in the MutL complex (MLH1, PMS1, PMS2) involved in the mismatch repair pathway (MMR) or loss of CETN2, ERCC1, and NEIL2 which are critical components in directing nucleotide excision and base excision repair (NER, BER). Other clones may contain individual prognostic mutations such as MAP3K1 or PIK3CA mutations which are associated with favorable prognosis, or contain TP53, or increasingly rare mutations in NF1 (non-sense/frameshift mutations) and DDR1, all three of which have been associated with poor prognosis. It is still unclear how NF1 and DDR1 mutations impinge on treatment resistance. (C) During disease progression, acquired ESR1 alterations have been identified in endocrine-refractory, metastatic tumors. These include ESR1 point mutations, the most common of which cluster in the LBD of ESR1 (Y537S and D538G) and also include the generation of in-frame ESR1 fusions. These alterations produce constitutively active mutant proteins that are able to drive endocrine therapy resistance. (D) Loss of single-strand DNA damage repair pathways leads to uncoupling of ER-dependent activation of CDK4/6 through ATM and CHK2, while ESR1 mutant proteins constitutively activate the CDK4/6/Rb/E2F axis which leads to de-regulation of the cell cycle at the G1-S checkpoint. CDK4/6 inhibition with palbociclib suppresses endocrine therapy resistant proliferation driven by both loss of single strand break repair mechanisms and ESR1 alterations. Activation function 1, AF1; DNA-binding domain, DBD; ligand-binding domain, LBD; activation function 2, AF2.
Paper: Endocrine therapy resistance: new insights. Jonathan T. Lei, et al. Breast. ;48(Suppl 1):S26-S30. PMC6939855, F1
Pathway figure: Mechanisms of endocrine therapy resistance in ER+ breast cancer and treatment strategy
